# Acefylline piperazine (INN)
KEGG drug D07062
Also called: Epicophylline (TN)

## Properties
* Formula: C9H10N4O4. (C4H10N2)x

## Efficacy
* Bronchodilator, Cardiotonic, Diuretic

## Class
* Respiratory system agent
* DG01616  Xanthine derivative
* DG01609  Xanthine-type bronchodilator

## Classification
* Anatomical Therapeutic Chemical (ATC) classification > R RESPIRATORY SYSTEM > R03 DRUGS FOR OBSTRUCTIVE AIRWAY DISEASES > R03D OTHER SYSTEMIC DRUGS FOR OBSTRUCTIVE AIRWAY DISEASES > R03DA Xanthines > R03DA09 Acefylline piperazine
* Drug groups > Respiratory system agent > DG01616  Xanthine derivative > DG01609  Xanthine-type bronchodilator

## Comment
* Xanthine derivative
* ATC code: R03DA09

## Cross-references
* CAS: 18833-13-1
* PubChem: 51091404
* LigandBox: D07062
* NIKKAJI: J231.297B
